Pathway: NAD(+) biosynthesis
Organism: Saccharomyces cerevisiae (strain ATCC 204508 / S288c) (Baker's yeast)

Class: Cofactor biosynthesis

Member: Indoleamine 2,3-dioxygenase, gene BNA2 (YJR078W), UniProt P47125, EC 1.13.11.52
  D-tryptophan + O2 = N-formyl-D-kynurenine [RHEA:14189] PMID:21170645
  L-tryptophan + O2 = N-formyl-L-kynurenine [RHEA:24536] PMID:21170645
  Cofactors: heme
  Evidence for the pathway: experimental (PMID:12062417)
Member: Nicotinamide riboside kinase, gene NRK1 (YNL129W), UniProt P53915, EC 2.7.1.22, 2.7.1.173
  beta-nicotinamide D-riboside + ATP = beta-nicotinamide D-ribonucleotide + ADP + H(+) [RHEA:14017]
  beta-D-ribosylnicotinate + ATP = nicotinate beta-D-ribonucleotide + ADP + H(+) [RHEA:25568]
  Evidence for the pathway: by similarity

Sub-pathway: NAD(+) from nicotinamide D-ribonucleotide
Step 1 of 1: Nicotinamide/nicotinic acid mononucleotide adenylyltransferase 1, gene NMA1 (YLR328W), UniProt Q06178, EC 2.7.7.1, 2.7.7.18
  beta-nicotinamide D-ribonucleotide + ATP + H(+) = diphosphate + NAD(+) [RHEA:21360] PMID:10428462, PMID:18098602, PMID:3013296
  nicotinate beta-D-ribonucleotide + ATP + H(+) = deamido-NAD(+) + diphosphate [RHEA:22860] PMID:11884393
  Cofactors: Ni(2+)
  Location: Cytoplasm. Nucleus
  Evidence for the pathway: curator inference (PMID:3013296, PMID:4291828)
Step 1 of 1: Nicotinamide/nicotinic acid mononucleotide adenylyltransferase 2, gene NMA2 (YGR010W), UniProt P53204, EC 2.7.7.1, 2.7.7.18
  beta-nicotinamide D-ribonucleotide + ATP + H(+) = diphosphate + NAD(+) [RHEA:21360] PMID:12597897
  nicotinate beta-D-ribonucleotide + ATP + H(+) = deamido-NAD(+) + diphosphate [RHEA:22860] PMID:11884393
  Cofactors: Co(2+)
  Location: Nucleus
  Function: Catalyzes the formation of NAD(+) from nicotinamide mononucleotide (NMN) and ATP (PubMed:12597897). Can also use the deamidated form; nicotinic acid mononucleotide (NaMN) as substrate to form deamido-NAD(+) (NaAD). Key enzyme in both de novo and salvage pathways for NAD(+) biosynthesis (By similarity). Predominantly acts in the salvage pathways via NMN (PubMed:11884393).
  Evidence for the pathway: curator inference (PMID:12597897)
Step 1 of 1: Nicotinamide mononucleotide adenylyltransferase, gene POF1 (YCL047C), UniProt P25576, EC 2.7.7.1
  beta-nicotinamide D-ribonucleotide + ATP + H(+) = diphosphate + NAD(+) [RHEA:21360] PMID:24759102
  Location: Cytoplasm. Nucleus
  Function: Catalyzes the formation of NAD(+) from nicotinamide mononucleotide (NMN) and ATP. Involved in the salvage pathway for NAD(+) biosynthesis via NMN (PubMed:24759102). Involved in the filamentation pathway. Suppresses the filamentation defect of a KSS1 deletion (PubMed:21460040).
  Evidence for the pathway: curator inference (PMID:24759102)

Sub-pathway: nicotinate D-ribonucleotide from nicotinate
Step 1 of 1: Nicotinate phosphoribosyltransferase, gene NPT1 (YOR209C), UniProt P39683, EC 6.3.4.21
  5-phospho-alpha-D-ribose 1-diphosphate + nicotinate + ATP + H2O = nicotinate beta-D-ribonucleotide + ADP + phosphate + diphosphate [RHEA:36163] PMID:9521740
  Location: Cytoplasm. Nucleus
  Function: Catalyzes the first step in the biosynthesis of NAD from nicotinic acid, the ATP-dependent synthesis of beta-nicotinate D-ribonucleotide from nicotinate and 5-phospho-D-ribose 1-phosphate (PubMed:9521740). Essential for growth under anaerobic conditions (PubMed:12062417).
  Evidence for the pathway: experimental (PMID:9521740, PMID:12062417)

Sub-pathway: quinolinate from L-kynurenine
Step 1 of 3: Kynurenine 3-monooxygenase, gene BNA4 (YBL098W), UniProt P38169, EC 1.14.13.9
  L-kynurenine + NADPH + O2 + H(+) = 3-hydroxy-L-kynurenine + NADP(+) + H2O [RHEA:20545] PMID:29429898
  Cofactors: FAD
  Location: Mitochondrion outer membrane
  Function: Catalyzes the hydroxylation of L-kynurenine (L-Kyn) to form 3-hydroxy-L-kynurenine (L-3OHKyn). Required for synthesis of quinolinic acid.
  Evidence for the pathway: experimental (PMID:12062417, PMID:29429898)
Step 2 of 3: Kynureninase, gene BNA5 (YLR231C), UniProt Q05979, EC 3.7.1.3
  L-kynurenine + H2O = anthranilate + L-alanine + H(+) [RHEA:16813]
  3-hydroxy-L-kynurenine + H2O = 3-hydroxyanthranilate + L-alanine + H(+) [RHEA:25143]
  Cofactors: pyridoxal 5'-phosphate
  Location: Cytoplasm. Nucleus
  Function: Catalyzes the cleavage of L-kynurenine (L-Kyn) and L-3-hydroxykynurenine (L-3OHKyn) into anthranilic acid (AA) and 3-hydroxyanthranilic acid (3-OHAA), respectively.
  Evidence for the pathway: experimental (PMID:12062417)
Step 3 of 3: 3-hydroxyanthranilate 3,4-dioxygenase, gene BNA1 (YJR025C), UniProt P47096, EC 1.13.11.6
  3-hydroxyanthranilate + O2 = (2Z,4Z)-2-amino-3-carboxymuconate 6-semialdehyde [RHEA:17953] PMID:9539135
  Cofactors: Fe(2+)
  Location: Cytoplasm. Nucleus
  Evidence for the pathway: experimental (PMID:9539135)

Sub-pathway: nicotinate D-ribonucleotide from quinolinate
Step 1 of 1: Nicotinate-nucleotide pyrophosphorylase [carboxylating], gene BNA6 (YFR047C), UniProt P43619, EC 2.4.2.19
  nicotinate beta-D-ribonucleotide + CO2 + diphosphate = quinolinate + 5-phospho-alpha-D-ribose 1-diphosphate + 2 H(+) [RHEA:12733] PMID:12062417
  Location: Cytoplasm. Nucleus
  Evidence for the pathway: experimental (PMID:12062417)

Sub-pathway: deamido-NAD(+) from nicotinate D-ribonucleotide
Step 1 of 1: Nicotinamide/nicotinic acid mononucleotide adenylyltransferase 1, gene NMA1 (YLR328W), UniProt Q06178, EC 2.7.7.1, 2.7.7.18
  beta-nicotinamide D-ribonucleotide + ATP + H(+) = diphosphate + NAD(+) [RHEA:21360] PMID:10428462, PMID:18098602, PMID:3013296
  nicotinate beta-D-ribonucleotide + ATP + H(+) = deamido-NAD(+) + diphosphate [RHEA:22860] PMID:11884393
  Cofactors: Ni(2+)
  Location: Cytoplasm. Nucleus
  Function: Catalyzes the formation of NAD(+) from nicotinamide mononucleotide (NMN) and ATP. Can also use the deamidated form; nicotinic acid mononucleotide (NaMN) as substrate to form deamido-NAD(+) (NaAD). Key enzyme in both de novo and salvage pathways for NAD(+) biosynthesis. Predominantly acts in the salvage pathways via NMN.
  Evidence for the pathway: curator inference (PMID:11884393)
Step 1 of 1: Nicotinamide/nicotinic acid mononucleotide adenylyltransferase 2, gene NMA2 (YGR010W), UniProt P53204, EC 2.7.7.1, 2.7.7.18
  beta-nicotinamide D-ribonucleotide + ATP + H(+) = diphosphate + NAD(+) [RHEA:21360] PMID:12597897
  nicotinate beta-D-ribonucleotide + ATP + H(+) = deamido-NAD(+) + diphosphate [RHEA:22860] PMID:11884393
  Cofactors: Co(2+)
  Location: Nucleus
  Function: Catalyzes the formation of NAD(+) from nicotinamide mononucleotide (NMN) and ATP (PubMed:12597897). Can also use the deamidated form; nicotinic acid mononucleotide (NaMN) as substrate to form deamido-NAD(+) (NaAD). Key enzyme in both de novo and salvage pathways for NAD(+) biosynthesis (By similarity). Predominantly acts in the salvage pathways via NMN (PubMed:11884393).
  Evidence for the pathway: curator inference (PMID:11884393)

Sub-pathway: NAD(+) from deamido-NAD(+) (L-Gln route)
Step 1 of 1: Glutamine-dependent NAD(+) synthetase, gene QNS1 (YHR074W), UniProt P38795, EC 6.3.5.1
  deamido-NAD(+) + L-glutamine + ATP + H2O = L-glutamate + AMP + diphosphate + NAD(+) + H(+) [RHEA:24384]
